TRAM1: pathway-derived functional interactions
Reactome functional interaction network. Organism: Homo sapiens.

- TRAM1 is acted on by [catalysis] SEC11A, SEC11C, SPCS1, SPCS2, SPCS3.
- TRAM1 is functionally linked, without direction, to [same complex, shared input] FAU, RPL10, RPL10A, RPL11, RPL12, RPL13, RPL13A, RPL14, RPL15, RPL17, RPL18, RPL18A, RPL19, RPL21, RPL22, RPL23, RPL23A, RPL24, RPL26, RPL27, RPL27A, RPL28, RPL29, RPL3, RPL30, RPL31, RPL32, RPL34, RPL35, RPL35A, RPL36, RPL36A, RPL37, RPL37A, RPL38, RPL39, RPL4, RPL41, RPL5, RPL6, RPL7, RPL7A, RPL8, RPL9, RPLP0, RPLP1, RPLP2, RPS10, RPS11, RPS12, RPS13, RPS14, RPS15, RPS15A, RPS16, RPS17, RPS18, RPS19, RPS2, RPS20, RPS21, RPS23, RPS24, RPS25, RPS26, RPS27, RPS27A, RPS28, RPS29, RPS3, RPS3A, RPS4X, RPS4Y1, RPS5, RPS6, RPS7, RPS8, RPS9, RPSA, UBA52.
- TRAM1 is functionally linked, without direction, to [same complex] DDOST, RPN1, RPN2, SEC61B, SEC61G, SSR1, SSR2, SSR3, SSR4.
- TRAM1 is functionally linked, without direction, to [shared input] SRP14, SRP19, SRP54, SRP68, SRP72, SRP9, SRPRA, SRPRB.